GTT1 (SGD:S000001477)
Organism: Saccharomyces cerevisiae S288C
Type: Gene Ontology causal activity model

Annotated activities:
- GTT1 has glutathione peroxidase activity [PMID 16709151]
- GTT1 has glutathione transferase activity [PMID 9792709]
- GTT1 acts in protein glutathionylation (input YVC1) [PMID 27708136]
- GTT1 acts in glutathione metabolic process [PMID 9792709]
Other statements:
- GTT1 (located in cell periphery) [PMID 26928762]
- GTT1 (located in endoplasmic reticulum) [PMID 9792709]
- GTT1 (located in mitochondrial outer membrane) [PMID 16407407]
- GTT1 (located in mitochondrion) [PMID 16823961]
- GTT1 (located in plasma membrane) [PMID 16622836]